Pathway figure: Systematic model of the Hippo/YAP signaling pathway affecting cytotoxic drug resistance in osteosarcoma cells
Paper: Hippo/YAP signaling pathway is involved in osteosarcoma chemoresistance. Dong-Yu Wang, et al. Chin J Cancer. 2016;35:47. PMC4875723, F6
Candidate Homo sapiens genes, from OCR of the figure and alias matching: MST1, LATS1, LATS2

Caption: Systematic model of the Hippo/YAP signaling pathway affecting cytotoxic drug resistance in osteosarcoma cells. Methotrexate and doxorubicin increase MST1 degradation in osteosarcoma cells, decreasing LATS1/2 total protein level and YAP phosphorylation, resulting in enhanced nuclear translocation of YAP. Endonuclear YAP then promotes the transcription of its downstream targets involved in anti-apoptosis and proliferation, leading to elevated proliferation and resistance to methotrexate and doxorubicin
